4-(3,5-dimethoxystyryl)phenyl acetate
Homo sapiens, Comparative Toxicogenomics Database, MeSH C000602001

4-(3,5-dimethoxystyryl)phenyl acetate results in increased phosphorylation of protein:
- HSPB2, MAPK1, MAPK3, MTOR, SRC, STAT3 (PMID 26138072)

4-(3,5-dimethoxystyryl)phenyl acetate results in decreased expression of protein:
- BCL2L1, BIRC5, CCNB1, CCND1, MCL1 (PMID 26138072)

4-(3,5-dimethoxystyryl)phenyl acetate results in increased cleavage of protein:
- CASP3, CASP8, CASP9, PARP1 (PMID 26138072)

Interactions in context:
- 4-(3,5-dimethoxystyryl)phenyl acetate inhibits the reaction [EGF protein results in increased expression of STAT3 protein] (PMID 26138072)
- 4-(3,5-dimethoxystyryl)phenyl acetate inhibits the reaction [EGF protein results in increased expression of STAT3 protein modified form] (PMID 26138072)
- 4-(3,5-dimethoxystyryl)phenyl acetate inhibits the reaction [EGF protein results in increased phosphorylation of STAT1 protein] (PMID 26138072)
- 2-(2-amino-3-methoxyphenyl)-4H-1-benzopyran-4-one inhibits the reaction [4-(3,5-dimethoxystyryl)phenyl acetate results in increased phosphorylation of MAPK1 protein] (PMID 26138072)
- 2-(2-amino-3-methoxyphenyl)-4H-1-benzopyran-4-one inhibits the reaction [4-(3,5-dimethoxystyryl)phenyl acetate results in increased phosphorylation of MAPK3 protein] (PMID 26138072)
- 2-(2-amino-3-methoxyphenyl)-4H-1-benzopyran-4-one inhibits the reaction [4-(3,5-dimethoxystyryl)phenyl acetate affects the phosphorylation of STAT3 protein] (PMID 26138072)

Effects on cell and tissue processes:
- 4-(3,5-dimethoxystyryl)phenyl acetate results in increased activation of protein kinase B activity, in Neuroglia, Cell Line, Tumor (PMID 26138072)
- 4-(3,5-dimethoxystyryl)phenyl acetate results in decreased positive regulation of cell population proliferation, in Neuroglia, Cell Line, Tumor (PMID 26138072)
- 4-(3,5-dimethoxystyryl)phenyl acetate results in decreased positive regulation of cell population proliferation, in Mammary Glands, Human, Cell Line, Tumor (PMID 26138072)
- 4-(3,5-dimethoxystyryl)phenyl acetate results in decreased positive regulation of cell population proliferation, in Pancreas, Cell Line, Tumor (PMID 26138072)
- 4-(3,5-dimethoxystyryl)phenyl acetate results in decreased positive regulation of G2/M transition of mitotic cell cycle, in Neuroglia, Cell Line, Tumor (PMID 26138072)
- 4-(3,5-dimethoxystyryl)phenyl acetate results in increased positive regulation of p38MAPK cascade, in Neuroglia, Cell Line, Tumor (PMID 26138072)
